Ferric-citrate outer membrane transporter complex
Organism: Escherichia coli K-12
Complex Portal accession: CPX-3576
Also called: Iron (III) hydroxamate ABC transporter; Ferric dicitrate transport system
Assembly: Heteroundecamer

A member of the TonB-dependent transporter family (TBDTs) which binds and then transports ferric citrate across the outer membrane. Catecholate transport requires an outer membrane receptor (fecA), which is relatively specific for its ligand. The ligand-bound receptor then physically interacts with the TonB protein. TBDTs are energy-dependent gated channels that usually transport large metal complexes which cannot fit through porins, and are too scarce to enter by mass-action-driven transport. Energy-dependent uptake through TBDTs requires interaction with TonB in complex with exbB and exbD in the inner membrane, ExbBD. TonB undergoes rapid energized movement driven by ExbBD which harvests the electrochemical force from the electrochemical proton gradient created by the proton gradient across the inner membrane and convert it into rotational motion. Hence, tonB may pull or twist the N-termini of TBDTs to promote transport of substrates into the periplasm. ATP-binding-cassette (ABC) transporters subsequently move the ferric citrate (Fe3+) through the periplasm and inner membrane.

Properties: The lumen of fecA, a 22-stranded beta-barrel outer membrane protein, is blocked by an N-terminal plug, or cork, domain preventing passive transit of ferric citrate. The binding of ferric citrate induces an allosteric rearrangement of the plug domain, releasing a conserved motif, the Ton-box into the periplasmic space, where it forms a 1:1 complex. The transmembrane helix at the N-terminus of TonB forms a complex with exbB and exbD, which form the proton channel that energizes uptake through TonB. Pentameric and hexameric exbB complexes coexist in detergent micelles and within lipid bilayers, and the ratio of the hexamer to the pentamer increases with pH, similar to the pH dependence of the macroscopic channel conductance. This, and the channel volume of the respective assemblies suggests that the pentamer is less active and the hexamer more active.

Gene Ontology: transmembrane transporter complex (GO:1902495); ferric iron binding (GO:0008199); high-affinity ferric iron transmembrane transporter activity (GO:0015092); ferric iron transmembrane transporter activity (GO:0015091); membrane (GO:0016020); siderophore transmembrane transporter activity (GO:0015343); cellular iron ion homeostasis (GO:0006879)

Components:
- tonB (Protein TonB, UniProt P02929), 1 copy
- exbB (Biopolymer transport protein ExbB, UniProt P0ABU7), 6 copies
- exbD (Biopolymer transport protein ExbD, UniProt P0ABV2), 3 copies
- fecA (Fe(3+) dicitrate transport protein FecA, UniProt P13036), 1 copy

PDB structures: 5sv1, 5zfp, 5zfu, 5zfv
Evidence: biological system reconstruction evidence based on inference from background scientific knowledge used in manual assertion (ECO:0005547)
References: PMID 20420522, PMID 12618451, PMID 22982293